MNXR129796: reaction in the MetaNetX namespace

Reaction: H(+) + epibromohydrin + bromide = 2,3-Dibromo-1-propanol
Mass and charge balanced.
Compounds:
- H(+) (MNXM1; mnx:PROTON), H, charge 1, SMILES [H+]
- epibromohydrin (MNXM52283; chebi:18718), C3H5BrO, charge 0, SMILES BrCC1CO1
- bromide (MNXM740736; chebi:15858), Br, charge -1, SMILES [Br-]
- 2,3-Dibromo-1-propanol (MNXM34418; keggC:C19224), C3H6Br2O, charge 0, SMILES OCC(Br)CBr
EC numbers: 3.8.1

The same reaction in each source database:
- SABIO-RK 10522: 2,3-Dibromopropan-1-ol = Hydrobromic acid + Epibromohydrin
